MNXR132900: trans-1,2-dihydrobenzene-1,2-diol dehydrogenase

Reaction: Unknown (MNXM1104963) + NADPH (MNXM738702) = indan-1-ol (MNXM2530) + NADP(+) (MNXM5)
Not balanced or not checked.
Compounds:
- Unknown (MNXM1104963; sabiorkM:7)
- NADPH (MNXM738702; chebi:57783), C21H26N7O17P3, charge -4, SMILES NC(=O)C1=CN([C@@H]2O[C@H](COP(=O)([O-])OP(=O)([O-])OC[C@H]3O[C@@H](N4C=NC5=C4N=CN=C5N)[C@H](OP(=O)([O-])[O-])[C@@H]3O)[C@@H](O)[C@H]2O)C=CC1
- indan-1-ol (MNXM2530; chebi:16697), C9H10O, charge 0, SMILES OC1CCC2=C1C=CC=C2
- NADP(+) (MNXM5; chebi:58349), C21H25N7O17P3, charge -3, SMILES NC(=O)C1=CC=C[N+]([C@@H]2O[C@H](COP(=O)([O-])OP(=O)([O-])OC[C@H]3O[C@@H](N4C=NC5=C4N=CN=C5N)[C@H](OP(=O)([O-])[O-])[C@@H]3O)[C@@H](O)[C@H]2O)=C1
EC numbers: 1.3.1.20 (trans-1,2-dihydrobenzene-1,2-diol dehydrogenase)

The same reaction in each source database:
- SABIO-RK 6720: NADP+ + 1-Indanole = Unknown + H+ + NADPH
